Organism: Mus musculus

Ligands in cell-cell communication lists:
1. Btc (Probetacellulin): listed by CellChatDB v2, LIANA mouse consensus; EGF signalling; secreted signaling; KEGG: mmu04012
2. Ereg (Proepiregulin): listed by CellChatDB v2, LIANA mouse consensus; EGF signalling; secreted signaling; KEGG: mmu04012
3. Hbegf (Proheparin-binding EGF-like growth factor): listed by CellChatDB v2, LIANA mouse consensus; EGF signalling; secreted signaling; KEGG: mmu04012
4. Nrg2 (Pro-neuregulin-2, membrane-bound isoform): listed by CellChatDB v2, LIANA mouse consensus; NRG signalling; secreted signaling; KEGG: mmu04012
5. Nrg3 (Pro-neuregulin-3, membrane-bound isoform): listed by CellChatDB v2, LIANA mouse consensus; NRG signalling; secreted signaling; KEGG: mmu04012
6. Nrg4 (Pro-neuregulin-4, membrane-bound isoform): listed by CellChatDB v2, LIANA mouse consensus; NRG signalling; secreted signaling; KEGG: mmu04012
7. Nrg1 (Pro-neuregulin-1, membrane-bound isoform): listed by CellChatDB v2; NRG signalling; secreted signaling; KEGG: mmu04012

Receptor: Erbb2+Erbb4